DOC1 (SGD:S000003209)
Organism: Saccharomyces cerevisiae S288C
Type: Gene Ontology causal activity model

Annotated activities:
- DOC1 has enzyme regulator activity [direct assay: PMID 12402045]
- DOC1 acts in anaphase-promoting complex-dependent catabolic process [direct assay: PMID 12402045]
- DOC1 acts in chromatin organization [genetic interaction: PMID 12399376]
Other statements:
- DOC1 (contributes to ubiquitin protein ligase activity) [direct assay: PMID 12402045]
- DOC1 (located in mitochondrion) [high throughput direct assay: PMID 14576278]
- DOC1 (part of anaphase-promoting complex) [direct assay: PMID 9469814]